TTTY15 (Homo sapiens): relations recorded in Comparative Toxicogenomics Database

TTTY15 is affected by aflatoxin B1 [PMID 27153756]; benzo[a]pyrene [PMID 20106945, 27901495]; ethyl methanesulfonate [PMID 23649840].